Regulon: TPP regulon
Species: Caulobacter crescentus CB15
Database: RegPrecise 3
Biological process: Thiamine biosynthesis
Effector: Thiamine pyrophosphate
Regulator family: RF00059
Regulog: TPP - Caulobacterales
Regulator type: RNA regulatory element
Size: 1 genes in 1 operons
Method: comparative genomics reconstruction; positions are relative to the first gene's start codon

Regulated operons:
Operon thiC
  Element: CGTCTGTTCACCGGG... at -180 (score 63.1)
  thiC (CC2029): Thiamin biosynthesis protein ThiC
